Protein: vtc1
Species: Schizosaccharomyces pombe
Database: Gene Ontology annotations (PomBase)
Regulator gene: SPBC21B10.04c, vacuolar transporter chaperone (VTC) complex, GTPase regulator subunit Nrf1

Targets (1):
- cdc42 (SPAC110.03), Rho family GTPase Cdc42: target of GTPase regulator activity, genetic interaction, PMID 10628977
